MUC21: pathway-derived functional interactions
Reactome functional interaction network. Organism: Homo sapiens.

MUC21 is acted on by [catalysis] A4GNT, B3GNT2, B3GNT3, B3GNT4, B3GNT5, B3GNT6, B3GNT7, B3GNT8, B4GALT5, C1GALT1, C1GALT1C1, CHST4, GALNT1, GALNT10, GALNT11, GALNT12, GALNT13, GALNT14, GALNT15, GALNT2, GALNT3, GALNT4, GALNT5, GALNT6, GALNT7, GALNT8, GALNT9, GCNT1, GCNT3, GCNT4, ST3GAL1, ST3GAL2, ST3GAL3, ST3GAL4, ST6GAL1, ST6GALNAC2, ST6GALNAC4.
MUC21 is functionally linked, without direction, to [same complex, shared input] CLEC10A.